MNXR118487: reaction in the MetaNetX namespace

Reaction: NADH + D-xylonate + 2 H(+) = aldehydo-D-xylose + NAD(+) + H2O
Mass and charge balanced.

The same reaction in each source database:
- MetaCyc RXN-14022: aldehydo-D-xylose + NAD+ + H2O => D-xylonate + NADH + 2 H+
- ModelSEED rxn41205: H2O + NAD + D-Xylose = NADH + 2 H+ + D-xylonate
